A drug

Properties
- Formula: C16H24N2O2. HCl
- Exact mass: 312.1605
- Mol weight: 312.83

Efficacy
- Antipsychotic, Dopamine D2 receptor antagonist

Diseases
- Schizophrenia

Targets
- DRD2

Pathways of the targets
- Neuroactive ligand-receptor interaction (hsa04080)
- Dopaminergic synapse (hsa04728)

Interactions
- Drug interaction

Class
- Neuropsychiatric agent
- DG01478  Dopamine antagonist
- DG01474  Dopamine D2-receptor antagonist

Name of this drug: Molindone hydrochloride (USP)
KEGG drug D00796
Also called: Moban (TN)

Classification
- Anatomical Therapeutic Chemical (ATC) classification > N NERVOUS SYSTEM > N05 PSYCHOLEPTICS > N05A ANTIPSYCHOTICS > N05AE Indole derivatives > N05AE02 Molindone
- Drug groups > Neuropsychiatric agent > DG01478  Dopamine antagonist > DG01474  Dopamine D2-receptor antagonist > DG00891  Molindone
- Target-based classification of drugs > G Protein-coupled receptors > Rhodopsin family > Dopamine > DRD2

Comment
- ATC code: N05AE02
- Chemical structure group: DG00891
- Product (DG00891): D00796<US>

Cross-references
- CAS: 15622-65-8
- PubChem: 7847861
- ChEBI: 6966
- LigandBox: D00796
- J-GLOBAL: J327.476D
